Pathway figure: Crosstalk with the Shh signalling pathway
Paper: Unravelling the Mysteries of the Sonic Hedgehog Pathway in Cancer Stem Cells: Activity, Crosstalk and Regulation. Carlo Berrino, et al. Curr Issues Mol Biol. 2024 Jun;46(6). PMC11202538, F2
Text mining of the figure suggests these Homo sapiens genes: SHH, PTCH1, SMO, SUFU, TSC1, TSC2, PTEN, RHEB, APC, GLI2, GLI1, CTNNB1, SOX2, NANOG

Caption: Crosstalk with the Shh signalling pathway. Cross talk is a phenomenon that occurs when multiple signalling pathways can affect the same protein and lead to similar effects. Alongside the normal Shh signalling pathway, expression of GLI1/2 can be regulated by MAPK/MEK signalling as well as PI3K/AKT/mTOR signalling. MEK is known to induce GLI1/2 signalling, while PI3K maintains a positive feedback loop through GLI1/2. PI3K signalling induces GLI1/2 expression which in turn leads to inhibition of PTEN, an inhibitor of AKT protein, which is essential for PI3K signalling. PI3K signalling is also known to increase SOX2 expression directly. The exact mechanism in which WNT signalling has crosstalk with Shh signalling is unknown (Indicated by the dotted arrow); however, Shh-related genes (SOX2/NANOG/PTCH1 and C-MYC) have been found to be upregulated in the presence of WNT signalling. This crosstalk with multiple pathways poses problems, as inhibition of the Shh signalling pathway can be bypassed by alternative signalling pathways. This is seen particularly when targeting SMO, an upstream regulator of Shh signalling, as GLI1/2 appears to be the common link between canonical and non-canonical (crosstalk) Shh signalling
